EC 3.2.1.165: exo-1,4-beta-D-glucosaminidase (BRENDA) (part 1 of 2)
Reaction: hydrolysis of chitosan or chitosan oligosaccharides to remove successive D-glucosamine residues from the non-reducing termini
Class: Hydrolases > Glycosylases > Glycosidases, i.e. enzymes that hydrolyse O- and S-glycosyl compounds
Synonyms: csx, CsxA, exo-beta--D-GlcNase, exo-beta-D-GlcNase, exo-beta-D-glucosaminidase, exo-beta-glucosaminidase, exo-chitosanase, exochitosanase, GlcNase, Gls93, PBPRA0520 protein
MetaCyc pathways: chitin degradation I (archaea)
KEGG pathways: Amino sugar and nucleotide sugar metabolism

Protein in Photobacterium profundum: studied in [Honda 2011]; VV2739 (Q6LUT2) [Honda 2016]
Substrates and products in Photobacterium profundum: 4-nitrophenyl beta-D-glucosaminide + H2O -> 4-nitrophenol + beta-D-glucosamine [Honda 2011]; 4-nitrophenyl beta-D-glucoside + H2O -> 4-nitrophenol + beta-D-glucose [Honda 2011]; cellobiose + H2O -> ? [Honda 2011]; cellopentaose + H2O -> ? [Honda 2011]; cellotetraose + H2O -> ? [Honda 2011]; cellotriose + H2O -> ? [Honda 2011]; chitobiose + H2O -> D-glucosamine [Honda 2011]; deacetylated chitosan + H2O -> ? (slight hydrolysis) [Honda 2011]; GlcN(beta1-4)GlcN(beta1-4)GlcN + H2O -> GlcN(beta1-4)GlcN + D-glucosamine [Honda 2011]; GlcN(beta1-4)GlcN(beta1-4)GlcN(beta1-4)GlcN + H2O -> GlcN(beta1-4)GlcN(beta1-4)GlcN + D-glucosamine [Honda 2011]; GlcN(beta1-4)GlcN(beta1-4)GlcN(beta1-4)GlcN(beta1-4)GlcN + H2O -> GlcN(beta1-4)GlcN(beta1-4)GlcN(beta1-4)GlcN + D-glucosamine [Honda 2011]; the enzyme fails to release a reducing sugar from avicel and carboxylmethyl cellulose [Honda 2011]; alpha-D-glucosaminyl fluoride + D-glucosamine -> chitobiose + fluoride [Honda 2016]; chitobiose + H2O -> ? [Honda 2016]
KM in Photobacterium profundum: 0.69 mM for 4-nitrophenyl beta-D-glucosaminide (pH 7.0, 37°C) [Honda 2011]; 1.2 mM for GlcN(beta1-4)GlcN(beta1-4)GlcN(beta1-4)GlcN (pH 7.0, 37°C) [Honda 2011]; 1.4 mM for GlcN(beta1-4)GlcN(beta1-4)GlcN(beta1-4)GlcN(beta1-4)GlcN (pH 7.0, 37°C) [Honda 2011]; 2.5 mM for GlcN(beta1-4)GlcN(beta1-4)GlcN (pH 7.0, 37°C) [Honda 2011]; 4.5 mM for 4-nitrophenyl beta-D-glucoside (pH 7.0, 37°C) [Honda 2011]; 4.7 mM for chitobiose (pH 7.0, 37°C) [Honda 2011]; 17.5 mM for cellotriose (pH 7.0, 37°C) [Honda 2011]; 18.8 mM for cellotetraose (pH 7.0, 37°C) [Honda 2011]; 28.6 mM for cellobiose (pH 7.0, 37°C) [Honda 2011]; 1.8 mM for chitobiose (wild type enzyme, at pH 7.0 and 37°C) [Honda 2016]; 1.8 mM for chitobiose (mutant enzyme D139E, at pH 7.0 and 37°C) [Honda 2016]; 3.5 mM for alpha-D-glucosaminyl fluoride (mutant enzyme D139E, at pH 7.0 and 37°C) [Honda 2016]; 7.7 mM for chitobiose (mutant enzyme D139A, at pH 7.0 and 37°C) [Honda 2016]; 15 mM for chitobiose (mutant enzyme D139S, at pH 7.0 and 37°C) [Honda 2016]
kcat in Photobacterium profundum: 0.087 s-1 for 4-nitrophenyl beta-D-glucosaminide (pH 7.0, 37°C) [Honda 2011]; 0.19 s-1 for 4-nitrophenyl beta-D-glucoside (pH 7.0, 37°C) [Honda 2011]; 47.7 s-1 for cellotriose (pH 7.0, 37°C) [Honda 2011]; 52 s-1 for GlcN(beta1-4)GlcN(beta1-4)GlcN(beta1-4)GlcN (pH 7.0, 37°C) [Honda 2011]; 54.2 s-1 for cellotetraose (pH 7.0, 37°C) [Honda 2011]; 68.8 s-1 for cellobiose (pH 7.0, 37°C) [Honda 2011]; 77.4 s-1 for GlcN(beta1-4)GlcN(beta1-4)GlcN (pH 7.0, 37°C) [Honda 2011]; 97.6 s-1 for GlcN(beta1-4)GlcN(beta1-4)GlcN(beta1-4)GlcN(beta1-4)GlcN (pH 7.0, 37°C) [Honda 2011]; 152.9 s-1 for chitobiose (pH 7.0, 37°C) [Honda 2011]; 0.0047 s-1 for chitobiose (mutant enzyme D139A, at pH 7.0 and 37°C) [Honda 2016]; 0.071 s-1 for chitobiose (mutant enzyme D139E, at pH 7.0 and 37°C) [Honda 2016]; 0.073 s-1 for alpha-D-glucosaminyl fluoride (mutant enzyme D139E, at pH 7.0 and 37°C) [Honda 2016]; 0.54 s-1 for chitobiose (mutant enzyme D139S, at pH 7.0 and 37°C) [Honda 2016]; 87 s-1 for chitobiose (wild type enzyme, at pH 7.0 and 37°C) [Honda 2016]
kcat/KM in Photobacterium profundum: 0.043 mM-1 s-1 for 4-nitrophenyl beta-D-glucoside (pH 7.0, 37°C) [Honda 2011]; 0.126 mM-1 s-1 for 4-nitrophenyl beta-D-glucosaminide (pH 7.0, 37°C) [Honda 2011]; 2.4 mM-1 s-1 for cellobiose (pH 7.0, 37°C) [Honda 2011]; 2.5 mM-1 s-1 for cellopentaose (pH 7.0, 37°C) [Honda 2011]; 2.7 mM-1 s-1 for cellotriose (pH 7.0, 37°C) [Honda 2011]; 2.9 mM-1 s-1 for cellotetraose (pH 7.0, 37°C) [Honda 2011]; 31.3 mM-1 s-1 for GlcN(beta1-4)GlcN(beta1-4)GlcN (pH 7.0, 37°C) [Honda 2011]; 32.6 mM-1 s-1 for chitobiose (pH 7.0, 37°C) [Honda 2011]; 41.9 mM-1 s-1 for GlcN(beta1-4)GlcN(beta1-4)GlcN(beta1-4)GlcN (pH 7.0, 37°C) [Honda 2011]; 69.2 mM-1 s-1 for GlcN(beta1-4)GlcN(beta1-4)GlcN(beta1-4)GlcN(beta1-4)GlcN (pH 7.0, 37°C) [Honda 2011]; 0.00062 mM-1 s-1 for chitobiose (mutant enzyme D139A, at pH 7.0 and 37°C) [Honda 2016]; 0.0019 mM-1 s-1 for alpha-D-glucosaminyl fluoride (mutant enzyme D139A, at pH 7.0 and 37°C) [Honda 2016]; 0.0031 mM-1 s-1 for alpha-D-glucosaminyl fluoride (mutant enzyme D139S, at pH 7.0 and 37°C) [Honda 2016]; 0.021 mM-1 s-1 for alpha-D-glucosaminyl fluoride (mutant enzyme D139E, at pH 7.0 and 37°C) [Honda 2016]; 0.036 mM-1 s-1 for chitobiose (mutant enzyme D139S, at pH 7.0 and 37°C) [Honda 2016]; 0.04 mM-1 s-1 for chitobiose (mutant enzyme D139E, at pH 7.0 and 37°C) [Honda 2016]; 0.73 mM-1 s-1 for alpha-D-glucosaminyl fluoride (wild type enzyme, at pH 7.0 and 37°C) [Honda 2016]; 49 mM-1 s-1 for chitobiose (wild type enzyme, at pH 7.0 and 37°C) [Honda 2016]
Specific activity in Photobacterium profundum: 0.005 µmol/min/mg (crude extract, using 4-nitrophenyl beta-D-glucoside as substrate, at pH 7.0, 37°C) [Honda 2011]; 0.046 µmol/min/mg (purified enzyme, using 4-nitrophenyl beta-D-glucoside as substrate, at pH 7.0, 37°C) [Honda 2011]
Variants in Photobacterium profundum: D139A (the mutation significantly decreases the hydrolytic activity compared to the wild type enzyme. The mutant enzyme exclusively exhibits glycosynthase activity using alpha-D-glucosaminyl fluoride and D-glucosamine as substrates) [Honda 2016]; D139E (compared with the wild type, the hydrolytic activity of the mutant is significantly suppressed (less than 0.1%), and the fluoride release activity also decreases to less than 3%) [Honda 2016]; D139S (the mutation significantly decreases the hydrolytic activity compared to the wild type enzyme) [Honda 2016]; D143A (the mutation significantly decreases the hydrolytic activity compared to the wild type enzyme) [Honda 2016]; E555A (the mutation significantly decreases the hydrolytic activity compared to the wild type enzyme) [Honda 2016]
pH optimum in Photobacterium profundum: 7 (at 37°C) [Honda 2011]
pH range in Photobacterium profundum: 6-9 [Honda 2011]
Temperature optimum in Photobacterium profundum: 50 °C (in 50 mM phosphate buffer at pH 7.0) [Honda 2011]
Crystal structure in Photobacterium profundum: sitting drop vapor diffusion method, using 10% (w/v) PEG 6000, 0.1 M HEPES/NaOH (pH 7.5) and 5% (w/v) 2-methyl-2,4-pentanediol [Honda 2016]
Cloning in Photobacterium profundum: expressed in Escherichia coli BL21(DE3) cells [Honda 2011]; wild type and mutant enzymes are expressed in Escherichia coli BL21(DE3) cells [Honda 2016]
Purification in Photobacterium profundum: Ni-NTA agarose column chromatography [Honda 2011]; Ni-NTA column chromatography [Honda 2016]
Names used in Photobacterium profundum: exo-beta-D-glucosaminidase [Honda 2011, Honda 2016]; PBPRA0520 protein [Honda 2011]; GlcNase [Honda 2016]

Protein in Aspergillus fumigatus: studied in [Jung 2006, Sinha 2016]
Natural substrates and products in Aspergillus fumigatus: chitosan + H2O -> D-glucosamine + ? [Sinha 2016]
Substrates and products in Aspergillus fumigatus: chitobiose + H2O -> D-glucosamine [Jung 2006]; chitoheptaose + H2O -> D-glucosamine + chitohexaose (products at an early stage of reaction) [Jung 2006]; chitohexaose + H2O -> D-glucosamine + chitopentaose (chitohexaose is hydrolyzed to chitopentaose and D-glucosamine at the initial stage of the reaction. The final product is D-glucosamine) [Jung 2006]; chitopentaose + H2O -> D-glucosamine + chitotetraose (products at an early stage of reaction) [Jung 2006]; chitosan + H2O -> D-glucosamine + ? (fully deacetylated chitosan) [Jung 2006]; chitotetraose + H2O -> D-glucosamine + chitotriose (products at an early stage of reaction) [Jung 2006]; chitotriose + H2O -> D-glucosamine + chitobiose (products at an early stage of reaction) [Jung 2006]; no degradation of cellulose and starch. The exo-beta-D-glucosaminidase exhibits transglycosylation activity, resulting in the one-residue elongated oligomers [Jung 2006]; chitin + H2O -> ? [Sinha 2016]; chitosan + H2O -> D-glucosamine + ? (chitosan with more than 50% degree of acetylation, 9% activity compared to crab shell chitosan chitosan with more than 90% degree of acetylation) [Sinha 2016]; chitosan + H2O -> D-glucosamine + ? (chitosan with more than 60% degree of acetylation, 21% activity compared to crab shell chitosan chitosan with more than 90% degree of acetylation) [Sinha 2016]; chitosan + H2O -> D-glucosamine + ? (chitosan with more than 70% degree of acetylation, 43% activity compared to crab shell chitosan with more than 90% degree of acetylation) [Sinha 2016]; chitosan + H2O -> D-glucosamine + ? (chitosan with more than 80% degree of acetylation, 68% activity compared to crab shell chitosan with more than 90% degree of acetylation) [Sinha 2016]; colloidal chitosan + H2O -> D-glucosamine + ? (56% activity compared to crab shell chitosan with more than 90% degree of acetylation) [Sinha 2016]; crab shell chitosan + H2O -> D-glucosamine + ? (more than 90% degree of acetylation, 100% activity) [Sinha 2016]; D-glucosamine + N-acetyl-D-glucosamine -> chitodimer (15% (w/v) ammonium sulfate is optimum for catalyzing transglycosylation reaction) [Sinha 2016]; glycol chitosan + H2O -> D-glucosamine + ? (12% activity compared to crab shell chitosan with more than 90% degree of acetylation) [Sinha 2016]; no activity with flaked chitin, colloidal chitin and cellulose [Sinha 2016]; shrimp shell chitosan + H2O -> D-glucosamine + ? (more than 90% degree of acetylation, 57% activity compared to crab shell chitosan with more than 90% degree of acetylation) [Sinha 2016]
Metals and ions in Aspergillus fumigatus: Zn2+ (102% activity at 1 mM) [Sinha 2016]
Activators (+) in Aspergillus fumigatus: EDTA (120% activity at 1 mM) [Sinha 2016]; NaCl (the optimum NaCl concentration for the enzyme is 250 mM) [Sinha 2016]
Inhibitors (-) in Aspergillus fumigatus: 2-Hydroxy-5-nitrobenzyl bromide (2.5 mM, complete inhibition) [Jung 2006]; AlCl3 (10 mM, 37% inhibition) [Jung 2006]; CuSO4 (10 mM, 55% inhibition) [Jung 2006]; HgCl2 (10 mM, complete inhibition) [Jung 2006]; N-bromosuccinimide (10 mM, 34% inhibition) [Jung 2006]; p-chloromercuribenzoic acid (2.5 mM, 86% inhibition) [Jung 2006]; Pb(NO3)2 (10 mM, 47% inhibition) [Jung 2006]; ZnSO4 (10 mM, 21% inhibition) [Jung 2006]; 2-Hydroxy-5-nitrobenzyl bromide (65% residual activity at 1 mM) [Sinha 2016]; 4-chloromercuribenzoate (88% residual activity at 1 mM) [Sinha 2016]; Ba2+ (98% residual activity at 1 mM) [Sinha 2016]; Ca2+ (88% residual activity at 1 mM) [Sinha 2016]; Cd2+ (90% residual activity at 1 mM) [Sinha 2016]; Co2+ (32% residual activity at 1 mM) [Sinha 2016]; Cu2+ (98% residual activity at 1 mM) [Sinha 2016]; dithiothreitol (90% residual activity at 1 mM) [Sinha 2016]; Fe2+ (87% residual activity at 1 mM) [Sinha 2016]; Hg2+ (76% residual activity at 1 mM) [Sinha 2016]; iodoacetate (93% residual activity at 1 mM) [Sinha 2016]; Mg2+ (95% residual activity at 1 mM) [Sinha 2016]; Mn2+ (98% residual activity at 1 mM) [Sinha 2016]; N-ethylmaleimide (66% residual activity at 1 mM) [Sinha 2016]; Ni2+ (87% residual activity at 1 mM) [Sinha 2016]; Triton X-100 (88% residual activity at 1 mM) [Sinha 2016]; Tween 20 (76% residual activity at 1 mM) [Sinha 2016]
KM in Aspergillus fumigatus: Km-value for chitosan is 1.0 mg/ml [Jung 2006]
kcat in Aspergillus fumigatus: 28.3 s-1 for chitosan [Jung 2006]; 3000 s-1 for crab shell chitosan (at pH 5.5 and 40°C) [Sinha 2016]
Specific activity in Aspergillus fumigatus: 9.19 µmol/min/mg [Jung 2006]; 0.5 µmol/min/mg (crude enzyme, at pH 5.5 and 40°C) [Sinha 2016]; 13 µmol/min/mg (after 26fold purification, at pH 5.5 and 40°C) [Sinha 2016]
Localisation in Aspergillus fumigatus: extracellular [Jung 2006]
Source tissue in Aspergillus fumigatus: mycelium [Sinha 2016]
Subunits in Aspergillus fumigatus: x * 64000, SDS-PAGE [Sinha 2016]
pH optimum in Aspergillus fumigatus: 3-6 [Jung 2006]; 5.5 (free enzyme) [Sinha 2016]; 5.8 (electrospun polyacrylonitrile nanofibrous membranes-immobilized enzyme) [Sinha 2016]
Temperature optimum in Aspergillus fumigatus: 50-60 °C [Jung 2006]; 40 °C (free enzyme) [Sinha 2016]; 50 °C (electrospun polyacrylonitrile nanofibrous membranes-immobilized enzyme) [Sinha 2016]; 50 °C (optimum for transglycosylation reaction) [Sinha 2016]
Temperature range in Aspergillus fumigatus: 30-70 °C (30°C: about 40% of maximal activity, 70°C: about 75% of maximal activity) [Jung 2006]
pI in Aspergillus fumigatus: 6.5 (isoelectric focusing) [Sinha 2016]
pH stability in Aspergillus fumigatus: 2-10 (stable) [Jung 2006]
Thermal stability in Aspergillus fumigatus: 35 °C (stable below) [Jung 2006]; 50 °C (the enzyme remains stable at up to 50°C for 32 h) [Sinha 2016]
Stability in Aspergillus fumigatus: electrospun polyacrylonitrile nanofibrous membranes-immobilized enzyme retains more than 50% of its catalytic activity after 10 batches of uses in aqueous solution [Sinha 2016]
Storage in Aspergillus fumigatus: 25°C, electrospun polyacrylonitrile nanofibrous membranes-immobilized enzyme, 30 days, 40% loss of activity [Sinha 2016]
Purification in Aspergillus fumigatus: acetone fractionation, DEAE Sepharose column chromatography, CM-Sepharose column chromatography, and Superdex 200 gel filtration [Sinha 2016]
Names used in Aspergillus fumigatus: exo-beta-D-glucosaminidase [Sinha 2016]; exochitosanase [Sinha 2016]

Protein in Amycolatopsis orientalis: csxA (Q56F26) (precursor; subsp. orientalis) [Cote 2006]; studied in [Fukamizo 2006, Fukamizo 2007, Nanjo 1990, Dennhart 2008]; csxA (Q56F26) [van Bueren 2009, Pluvinage 2009]
Natural substrates and products in Amycolatopsis orientalis: Chitosanases hydrolyze beta-1,4-glycosidic linkage of chitosan, a polysaccharide consisting mainly of D-glucosamine with a variable content of N-acetyl-D-glucosamine [Dennhart 2008]; beta-1,4-D-glucosamine tetrasaccharide -> D-glucosamine + chitotriose (tetrasaccharide of chitosan efficiently depolymerizes chitosan to its constituent p-glucosamine monosaccharide in cooperation with endo-chitosanase) [van Bueren 2009]; cleaving nonreducing beta-D-glucosamine residues of oligosaccharides, highly specific due to pocket for N2 group of glucosaminidase discriminating it from glucose [van Bueren 2009]; chitosan + H2O -> D-glucosamine + ? [Pluvinage 2009]
Substrates and products in Amycolatopsis orientalis: chitobiose + H2O -> D-glucosamine [Cote 2006, Fukamizo 2007]; chitohexaose + H2O -> D-glucosamine + ? [Cote 2006]; chitopentaose + H2O -> D-glucosamine + ? [Cote 2006]; chitosan + H2O -> ? [Cote 2006]; chitotetraose + H2O -> ? [Cote 2006, Fukamizo 2007]; chitotriose + H2O -> ? [Cote 2006]; no activity is detectable against p-nitrophenyl derivatives of beta-D-glucopyranoside, beta-D-xylopyranoside, beta-D-mannoside, beta-D-glucuronide, beta-D-galactoside, beta-D-N-acetylgalactosaminide, beta-D-N-acetylglucosaminide and alpha-D-N-acetylglucosaminide [Cote 2006]; p-nitrophenyl beta-D-glucosaminide + H2O -> p-nitrophenol + beta-D-glucosamine [Cote 2006]; chitotetraose + H2O -> D-glucosamine (at first, the enzyme predominantly produces D-glucosamine and chitotriose, which is further degraded into D-glucosamine and chitobiose. The transglycosylation product, chitopentaose, is also produced, together with a lesser amount of chitohexaose) [Fukamizo 2006]; GlcNbeta(1-4)GlcNbeta(1-4)GlcNbeta(1-4)GlcNAc + H2O -> GlcNbeta(1-4)GlcNbeta(1-4)GlcNAc + D-glucosamine ((GlcN)3-GlcNAc (mono-N-acetylated chitotetraose, the reducing end residue is N-acetylated) is at first degraded into (GlcN)2-GlcNAc, and then into GlcN-GlcNAc. After a longer incubation period, the substrate is finally hydrolyzed into monosaccharides, GlcN and GlcNAc) [Fukamizo 2006]; GlcNbeta(1-4)GlcNAc + H2O -> D-glucosamine + N-acetylglucosamine [Fukamizo 2007]; GlcNbeta(1-4)GlcNbeta(1-4)GlcNbeta(1-4)GlcNAc + H2O -> GlcNbeta(1-4)GlcNbeta(1-4)GlcNAc + D-glucosamine ((GlcN)3-GlcNAc is a mono-N-acetylated chitotetraose, the reducing end residue is N-acetylated. D-glucosamine is produced from the nonreducing end together with the transglycosylation products) [Fukamizo 2007]; chitobiitol + H2O -> ? (0.3% of the activity with chitopentaose) [Nanjo 1990]; chitobiose + H2O -> D-glucosamine (38% of the activity with chitopentaose) [Nanjo 1990]; chitohexaitol + H2O -> ? (94% of the activity with chitopentaose) [Nanjo 1990]; chitohexaose + H2O -> D-glucosamine (92% of the activity with chitopentaose) [Nanjo 1990]; chitopentaitol + H2O -> ? (99% of the activity with chitopentaose) [Nanjo 1990]; chitopentaose + H2O -> D-glucosamine [Nanjo 1990]; chitosan + H2O -> ? (90% of the activity with chitopentaose) [Nanjo 1990]; chitotetraitol + H2O -> ? (as active as chitopentaose) [Nanjo 1990]; chitotetraose + H2O -> D-glucosamine (99% of the activity with chitopentaose) [Nanjo 1990]
Substrates and products in Amycolatopsis orientalis: chitotriitol + H2O -> ? (85% of the activity with chitopentaose) [Nanjo 1990]; chitotriose + H2O -> D-glucosamine (92% of the activity with chitopentaose) [Nanjo 1990]; chitohexaose + H2O -> 2-amino-2-deoxy-D-glucopyranose + chitopentaose (GlcNn: polymerization degree of n=2-6, chitosan oligosaccharides, 0.96 nM exochiosanase, 10 mM ammonium acetate, pH 5.2, substrate concentrations: 6.25, 12.5, 25, 37.5 microM, hexa-N-acetylchitohexaose as control substrate at 25 microM) [Dennhart 2008]; p-nitrophenyl-beta-D-glucosamine + H2O -> D-glucosamine + p-nitrophenol [van Bueren 2009]; 4-methylumbelliferyl 2-amino-2-deoxy-beta-D-glucopyranoside + H2O -> 4-methylumbelliferone + 2-amino-2-deoxy-beta-D-glucopyranose [Pluvinage 2009]
Inhibitors (-) in Amycolatopsis orientalis: (1R,2R,3R,7S,7aR)-3-(aminomethyl)hexahydro-1H-pyrrolizine-1,2,7-triol (modest competitive inhibitor of CsxA) [Pluvinage 2009]; (1S,6S,7R,8R)-6-aminooctahydroindolizine-1,7,8-triol (potent competitive inhibitor of CsxA) [Pluvinage 2009]; neither castanospermine nor australine are capable of inhibiting the enzyme at a concentration of 1 mM [Pluvinage 2009]
Ki in Amycolatopsis orientalis: 0.00061 mM for (1S,6S,7R,8R)-6-aminooctahydroindolizine-1,7,8-triol [Pluvinage 2009]; 0.175 mM for (1R,2R,3R,7S,7aR)-3-(aminomethyl)hexahydro-1H-pyrrolizine-1,2,7-triol [Pluvinage 2009]
KM in Amycolatopsis orientalis: KM-value for high-molecular mass chitosan is 0.16 mg/ml [Cote 2006]
kcat in Amycolatopsis orientalis: kcat for high-molecular mass chitosan is 2832 per min [Cote 2006]; 27 s-1 for chitohexaose (2-amino-2-deoxy-D-glucopyranose split off, pH 5.2, 20°C) [Dennhart 2008]
Specific activity in Amycolatopsis orientalis: real-time MS as high sensitivity method to measure chitosanase activity quickly and with low substrate concentration, simultaneous detection of substrate and product [Dennhart 2008]
Source tissue in Amycolatopsis orientalis: culture supernatant (of cells grown in medium with chitosan) [Cote 2006]; culture filtrate [Nanjo 1990]
Variants in Amycolatopsis orientalis: D469A (inactive mutant enzyme) [Fukamizo 2006, Fukamizo 2007]; D469E (inactive mutant enzyme) [Fukamizo 2006, Fukamizo 2007]; E541D (inactive mutant enzyme) [Fukamizo 2006, Fukamizo 2007]; E541Q (inactive mutant enzyme) [Fukamizo 2006, Fukamizo 2007]; S468N/D469E (inactive mutant enzyme) [Fukamizo 2006, Fukamizo 2007]; D469A (catalytic acid/base) [van Bueren 2009]; E541A (catalytic nucleophile) [van Bueren 2009]
Subunits in Amycolatopsis orientalis: x * 110557, calculated from sequence [Cote 2006]
Molecular weight in Amycolatopsis orientalis: 110557 Da (x * 110557, calculated from sequence) [Cote 2006]; 93000 Da (predicted molecular mass from atomic model, confirmed by SDS-PAGE of recombinant scxA gene product lacking carbohydrate-binding module) [van Bueren 2009]
pH optimum in Amycolatopsis orientalis: 5.3 [Cote 2006]
Temperature optimum in Amycolatopsis orientalis: 60 °C [Cote 2006]
pI in Amycolatopsis orientalis: 8.8 [Cote 2006]
Crystal structure in Amycolatopsis orientalis: E541A mutant in complex with a natural β-1,4-D-glucosamine tetrasaccharide substrate and both E541A and D469A mutants in complex with a pNP-beta-D-glucosaminide synthetic substrate [van Bueren 2009]
Cloning in Amycolatopsis orientalis: Streptomyces lividans TK-24 with shuttle vector pFD666, M14 medium, pH 4.2 [Dennhart 2008]; expression in Streptomyces lividans [van Bueren 2009]
Purification in Amycolatopsis orientalis: SP-Sepharose ion exchange chromatography followed by hydroxyapatite column chromatography [Dennhart 2008]; from culture supernatant [van Bueren 2009]
Application in Amycolatopsis orientalis: synthesis (efficient tool for industrial production of glucosamine monosaccharide) [Fukamizo 2006]
Names used in Amycolatopsis orientalis: CsxA [Cote 2006, van Bueren 2009, Pluvinage 2009]; exo-beta-D-glucosaminidase [Fukamizo 2006, Nanjo 1990, van Bueren 2009, Pluvinage 2009]; exo-beta-glucosaminidase [Fukamizo 2007, Dennhart 2008]; exochitosanase [Dennhart 2008]; exo-chitosanase [van Bueren 2009, Pluvinage 2009]

Protein in Trichoderma reesei: studied in [Nogawa 1998]; gls93 (Q4R1C4) (precursor) [Ike 2006]; gls93 (Q4R1C4) [Sakamoto 2010, Ike 2008]
Natural substrates and products in Trichoderma reesei: chitosan + H2O -> D-glucosamine + ? [Sakamoto 2010]
Substrates and products in Trichoderma reesei: chitohexaose + H2O -> D-glucosamine (cleaved to chitopentaose and glusosamine in the initial stage of the reaction) [Nogawa 1998]; chitopentaose + H2O -> D-glucosamine [Nogawa 1998]; chitosan + H2O -> ? (the exo-beta-D-glucosaminidase cleaves the glycosidic link of either GlcN-beta(1,4)-GlcN or GlcN-beta(1,4)-GlcNAc) [Nogawa 1998]; p-nitrophenyl-beta-D-N-acetylglucosaminide + H2O -> p-nitrophenol + beta-D-N-acetylglucosamine [Nogawa 1998]; chitopentaose + H2O -> ? (cleaved to chitotetraose and glucosamine in the initial stage of the reaction) [Ike 2006]; chitosan + H2O -> D-glucosamine + ? (chitosan 10B) [Ike 2008]
KM in Trichoderma reesei: for chitosan (Km-value (mg/ml): 0.104 (wild-type enzyme), 0.221 (mutant enzyme E409Q), 0.140 (mutant enzyme E415Q), 0.352 (mutant enzyme D513N), pH 4.0) [Ike 2008]
Specific activity in Trichoderma reesei: 27.3 µmol/min/mg [Nogawa 1998]
Localisation in Trichoderma reesei: extracellular [Sakamoto 2010]
Source tissue in Trichoderma reesei: culture filtrate [Nogawa 1998]; culture filtrate (of cells grown on N-acetyl-D-glucosamine) [Ike 2006]
Post-translational modification in Trichoderma reesei: glycoprotein (the recombinant Gls93 has the two molecular forms, ca. 105000 Da and 100000 Da, whose difference is caused by N-glycosylation) [Ike 2006]
Variants in Trichoderma reesei: D464A (specific acitivity is 0.44% compared to the activity of the wild-type enzyme) [Ike 2008]; D464E (no activity) [Ike 2008]; D464E/E539D (no activity) [Ike 2008]; D464N (specific acitivity is 1.9% compared to the activity of the wild-type enzyme) [Ike 2008]; D513N (specific acitivity is 72% compared to the activity of the wild-type enzyme) [Ike 2008]; D655N (specific acitivity is 103% compared to the activity of the wild-type enzyme) [Ike 2008]; E409Q (specific acitivity is 77% compared to the activity of the wild-type enzyme) [Ike 2008]; E415Q (specific acitivity is 53% compared to the activity of the wild-type enzyme) [Ike 2008]; E470Q (specific acitivity is 99% compared to the activity of the wild-type enzyme) [Ike 2008]; E539A (no activity) [Ike 2008]; E539D (no activity) [Ike 2008]; E539Q (no activity) [Ike 2008]
Subunits in Trichoderma reesei: monomer (1 * 92000, SDS-PAGE) [Nogawa 1998]; x * 100000, the recombinant Gls93 has the two molecular forms, ca. 105000 Da and 100000 Da, whose difference is caused by N-glycosylation, SDS-PAGE [Ike 2006]; x * 105000, the recombinant Gls93 has the two molecular forms, ca. 105000 Da and 100000 Da, whose difference is caused by N-glycosylation, SDS-PAGE [Ike 2006]
Molecular weight in Trichoderma reesei: 92000 Da (gel filtration) [Nogawa 1998]; 100000 Da (x * 100000, the recombinant Gls93 has the two molecular forms, ca. 105000 Da and 100000 Da, whose difference is caused by N-glycosylation, SDS-PAGE) [Ike 2006]; 105000 Da (x * 105000, the recombinant Gls93 has the two molecular forms, ca. 105000 Da and 100000 Da, whose difference is caused by N-glycosylation, SDS-PAGE) [Ike 2006]; 100000 Da (form Gls93-F2, SDS-PAGE) [Sakamoto 2010]; 105000 Da (form Gls93-F1, SDS-PAGE) [Sakamoto 2010]
pH optimum in Trichoderma reesei: 4 [Nogawa 1998]
pH range in Trichoderma reesei: 3.5-4.5 (pH 3.5: about 60% of maximal activity, pH 4.5: about 50% of maximal activity) [Nogawa 1998]
Temperature optimum in Trichoderma reesei: 50 °C [Nogawa 1998]
pH stability in Trichoderma reesei: 3 (1 h, 37°C, about 70% loss of activity) [Nogawa 1998]; 6-9 (1 h, 37°C, stable) [Nogawa 1998]
Thermal stability in Trichoderma reesei: 30 °C (pH 4.0, 1 h, stable) [Nogawa 1998]
Crystal structure in Trichoderma reesei: hanging drop vapor diffusion method, using 14% (w/v) PEG 8000 and 0.2 M ammonium acetate in 0.1 M cacodylate buffer pH 7.0 for enzyme form Gls93-F1 or 20% (w/v) PEG 4000 and 0.2 M sodium isothiocyanate for enzyme form Gls93-F2 [Sakamoto 2010]
Cloning in Trichoderma reesei: expression in Pichia pastoris [Ike 2006]; expressed in Pichia pastoris [Sakamoto 2010]
Purification in Trichoderma reesei: recombinant enzyme [Ike 2006]; ammonium sulfate precipitation, Q-Sepharose column chromatography, phenyl Sepharose column chromatography, and Sephacryl S-100 gel filtration [Sakamoto 2010]
Names used in Trichoderma reesei: exo-beta-D-glucosaminidase [Ike 2006, Sakamoto 2010]; Gls93 [Ike 2006, Sakamoto 2010, Ike 2008]; GlcNase [Sakamoto 2010]

Protein in Aspergillus oryzae: studied in [Zhang 2000]; W8E1X9 [Wu 2016]
Substrates and products in Aspergillus oryzae: chitohexaose + H2O -> D-glucosamine + ? (chitohexaose is hydrolyzed to chitopentaose + D-glucosamine at the beginning, and then the resulting chitopentaose changes successively to a smaller chitooligosaccharide with concomitant brelease of D-glucosamine) [Zhang 2000]; chitosan + H2O -> D-glucosamine + ? (only glucosamine is produced as final product after prolonged reaction) [Zhang 2000]; glycol chitosan + H2O -> ? (4% of the activity with chitosan) [Zhang 2000]; colloidal chitosan + H2O -> beta-D-glucosamine + ? [Wu 2016]
Metals and ions in Aspergillus oryzae: not influenced by Ba2+ [Wu 2016]
Inhibitors (-) in Aspergillus oryzae: Ag+ (47.9% residual activity at 5 mg/ml, complete inhibition at 10 mg/ml) [Wu 2016]; Ca2+ (76.8% residual activity at 10 mg/ml) [Wu 2016]; Co2+ (4.8% residual activity at 10 mg/ml) [Wu 2016]; Cu2+ (19.3% residual activity at 10 mg/ml) [Wu 2016]; EDTA (65% residual activity at 1 mg/ml, complete inhibition at 5 mg/ml) [Wu 2016]; Fe2+ (16.1% residual activity at 10 mg/ml) [Wu 2016]; K+ (84.6% residual activity at 10 mg/ml) [Wu 2016]; Mg2+ (55.8% residual activity at 10 mg/ml) [Wu 2016]; Mn2+ (2.5% residual activity at 5 mg/ml, complete inhibition at 10 mg/ml) [Wu 2016]; Ni2+ (82.9% residual activity at 10 mg/ml) [Wu 2016]; Zn2+ (55.8% residual activity at 10 mg/ml) [Wu 2016]
KM in Aspergillus oryzae: 18.4 mM for colloidal chitosan (wild type enzyme, at pH 5.5 and 50°C) [Wu 2016]; 32.9 mM for colloidal chitosan (mutant enzyme F769W, at pH 5.5 and 50°C) [Wu 2016]
kcat in Aspergillus oryzae: 23.8 s-1 for colloidal chitosan (wild type enzyme, at pH 5.5 and 50°C) [Wu 2016]; 102.6 s-1 for colloidal chitosan (mutant enzyme F769W, at pH 5.5 and 50°C) [Wu 2016]
kcat/KM in Aspergillus oryzae: 1.29 mM-1 s-1 for colloidal chitosan (wild type enzyme, at pH 5.5 and 50°C) [Wu 2016]; 3.11 mM-1 s-1 for colloidal chitosan (mutant enzyme F769W, at pH 5.5 and 50°C) [Wu 2016]
Specific activity in Aspergillus oryzae: 38.8 µmol/min/mg [Zhang 2000]
Source tissue in Aspergillus oryzae: culture fluid [Zhang 2000]
Post-translational modification in Aspergillus oryzae: glycoprotein [Wu 2016]
Variants in Aspergillus oryzae: F769W (the mutation significantly enhances the specific activity and hydrolysis velocity compared to the wild type enzyme) [Wu 2016]
Subunits in Aspergillus oryzae: monomer (1 * 135000, SDS-PAGE) [Zhang 2000]; x * 100000, SDS-PAGE [Wu 2016]; x * 99200, calculated from amino acid sequence [Wu 2016]
Molecular weight in Aspergillus oryzae: 135000 Da (gel filtration) [Zhang 2000]
pH optimum in Aspergillus oryzae: 5.5 [Zhang 2000, Wu 2016]
pH range in Aspergillus oryzae: 4-8 (the recombinant enzyme expressed in Escherichia coli shows about 40% activity at pH 4.0, about 80% activity at pH 5.0, 100% activity at pH 5.5, about 90% activity at pH 6.0, and about 20% activity at pH 8.0. The recombinant enzyme expressed in Pichia pastoris shows about 70% activity at pH 4.0, about 90% activity at pH 5.0, 100% activity at pH 5.5, about 95% activity at pH 6.0, and about 20% activity at pH 8.0) [Wu 2016]
Temperature optimum in Aspergillus oryzae: 50 °C [Zhang 2000, Wu 2016]
Temperature range in Aspergillus oryzae: 40-60 °C (the recombinant enzyme expressed in Escherichia coli shows more than 45% activity between 40 and 60°C. The recombinant enzyme expressed in Pichia pastoris shows more than 70% activity between 40 and 60°C) [Wu 2016]
Thermal stability in Aspergillus oryzae: 60 °C (20 min, 30% loss of activity) [Zhang 2000]; 50 °C (the recombinant enzyme from Pichia pastoris remains about 80% activity after 25 h at 50°C, while the recombinant enzyme from Escherichia coli is completely inactive (0.48% residual activity) after 3 h at 50°C) [Wu 2016]
Storage in Aspergillus oryzae: 4°C, pH 5.5, sodium acetate buffer, 4 months, stable [Zhang 2000]
Cloning in Aspergillus oryzae: expressed in Pichia pastoris GS115 cells and Escherichia coli Rosetta (DE3) pLysS cells [Wu 2016]
Names used in Aspergillus oryzae: exo-beta-D-glucosaminidase [Zhang 2000, Wu 2016]; CsxA [Wu 2016]

References:
[Zhang 2000] Zhang, X.Y.; Dai, A.L.; Zhang, X.K.; Kuroiwa, K.; Kodaira, R.; Shimosaka, M.; Okazaki, M. Purification and characterization of chitosanase and exo-beta-D-glucosaminidase from a Koji mold, Aspergillus oryzae IAM2660 (2000), Biosci. Biotechnol. Biochem., 64, 1896-1902.
[Nogawa 1998] Nogawa, M.; Takahashi, H.; Kashiwagi, A.; Ohshima, K.; Okada, H.; Morikawa, Y. Purification and characterization of exo-beta-D-glucosaminidase from a cellulolytic fungus, Trichoderma reesei PC-3-7 (1998), Appl. Environ. Microbiol., 64, 890-895.
[Ike 2006] Ike, M.; Isami, K.; Tanabe, Y.; Nogawa, M.; Ogasawara, W.; Okada, H.; Morikawa, Y. Cloning and heterologous expression of the exo-beta-D-glucosaminidase-encoding gene (gls93) from a filamentous fungus, Trichoderma reesei PC-3-7 (2006), Appl. Microbiol. Biotechnol., 72, 687-695.
[Cote 2006] Cote, N.; Fleury, A.; Dumont-Blanchette, E.; Fukamizo, T.; Mitsutomi, M.; Brzezinski, R. Two exo-beta-D-glucosaminidases/exochitosanases from actinomycetes define a new subfamily within family 2 of glycoside hydrolases (2006), Biochem. J., 394, 675-686.
[Fukamizo 2006] Fukamizo, T.; Fleury, A.; Cote, N.; Mitsutomi, M.; Brzezinski, R. Exo-beta-D-glucosaminidase from Amycolatopsis orientalis: catalytic residues, sugar recognition specificity, kinetics, and synergism (2006), Glycobiology, 16, 1064-1072.
[Fukamizo 2007] Fukamizo, T.; Brzezinski, R. Structure and function of exo-beta-glucosaminidase from Amycolatopsis orientalis (2007), J. Appl. Glycosci., 54, 133-138.
[Nanjo 1990] Nanjo, F.; Katsumi, R.; Sakai, K. Purification and characterization of an exo-beta-D-glucosaminidase, a novel type of enzyme, from Nocardia orientalis (1990), J. Biol. Chem., 265, 10088-10094.
[Jung 2006] Jung, W.J.; Kuk, J.H.; Kim, K.Y.; Jung, K.C.; Park, R.D. Purification and characterization of exo-beta-D-glucosaminidase from Aspergillus fumigatus S-26 (2006), Protein Expr. Purif., 45, 125-131.
[Dennhart 2008] Dennhart, N.; Fukamizo, T.; Brzezinski, R.; Lacombe-Harvey, M.E.; Letzel, T. Oligosaccharide hydrolysis by chitosanase enzymes monitored by real-time electrospray ionization-mass spectrometry (2008), J. Biotechnol., 134, 253-260.
[van Bueren 2009] van Bueren, A.L.; Ghinet, M.G.; Gregg, K.; Fleury, A.; Brzezinski, R.; Boraston, A.B. The structural basis of substrate recognition in an exo-beta-D-glucosaminidase involved in chitosan hydrolysis (2009), J. Mol. Biol., 385, 131-139.
[Sakamoto 2010] Sakamoto, Y.; Ike, M.; Tanaka, N.; Suzuki, Y.; Ogasawara, W.; Okada, H.; Nonaka, T.; Morikawa, Y.; Nakamura, K.T. Crystallization and preliminary X-ray crystallographic studies of an exo-beta-D-glucosaminidase from Trichoderma reesei (2010), Acta Crystallogr. Sect. F, 66, 309-312.
[Pluvinage 2009] Pluvinage, B.; Ghinet, M.G.; Brzezinski, R.; Boraston, A.B.; Stubbs, K.A. Inhibition of the exo-beta-D-glucosaminidase CsxA by a glucosamine-configured castanospermine and an amino-australine analogue (2009), Org. Biomol. Chem., 7, 4169-4172.
[Honda 2011] Honda, Y.; Shimaya, N.; Ishisaki, K.; Ebihara, M.; Taniguchi, H. Elucidation of exo-beta-D-glucosaminidase activity of a family 9 glycoside hydrolase (PBPRA0520) from Photobacterium profundum SS9 (2011), Glycobiology, 21, 503-511.
[Ike 2008] Ike, M.; Ogasawara, W.; Okada, H.; Morikawa, Y. The essential acidic amino acid residues for catalytic activity of an exo-beta-D-glucosaminidase from Trichoderma reesei (2008), J. Mol. Catal. B, 55, 55-60 .
[Sinha 2016] Sinha, S.; Chand, S.; Tripathi, P. Enzymatic production of glucosamine and chitooligosaccharides using newly isolated exo-beta-D-glucosaminidase having transglycosylation activity (2016), 3 Biotech, 6, 13 .
[Honda 2016] Honda, Y.; Arai, S.; Suzuki, K.; Kitaoka, M.; Fushinobu, S. The crystal structure of an inverting glycoside hydrolase family 9 exo-beta-D-glucosaminidase and the design of glycosynthase (2016), Biochem. J., 473, 463-472 .
[Wu 2016] Wu, D.; Wang, L.; Li, Y.; Zhao, S.; Peng, N.; Liang, Y. Heterologous expression and characterization of a thermostable exo-beta-D-glucosaminidase from Aspergillus oryzae (2016), J. Microbiol. Biotechnol., 26, 347-355 .